Reaction: hexadecanoate + 11-cis-retinol + H(+) = 11-cis-retinyl hexadecanoate + H2O
Mass and charge balanced.
Compounds:
- hexadecanoate (MNXM108; chebi:7896), C16H31O2, charge -1, SMILES CCCCCCCCCCCCCCCC(=O)[O-]
- 11-cis-retinol (MNXM1363772; chebi:16302), C20H30O, charge 0, SMILES CC1=C(/C=C/C(C)=C/C=C\C(C)=C\CO)C(C)(C)CCC1
- H(+) (MNXM1; mnx:PROTON), H, charge 1, SMILES [H+]
- 11-cis-retinyl hexadecanoate (MNXM1371269; chebi:16254), C36H60O2, charge 0, SMILES CCCCCCCCCCCCCCCC(=O)OC/C=C(C)/C=C\C=C(C)\C=C\C1=C(C)CCCC1(C)C
- H2O (WATER; mnx:WATER), H2O, charge 0, SMILES [H]O[H]

The same reaction in each source database:
- KEGG: 11-cis-Retinyl palmitate + H2O <=> 11-cis-Retinol + Hexadecanoic acid
- Rhea: 11-cis-retinyl hexadecanoate + H2O = 11-cis-retinol + hexadecanoate + H(+)
- ModelSEED: H2O + 11-cis-Retinyl palmitate = H+ + Palmitate + 11-cis-Retinol

Names: 11-cis-retinyl-palmitate acylhydrolase; 11-cis-Retinyl-palmitate acylhydrolase; 11-cis-retinol palmitate esterase; 11-cis-retinyl-palmitate hydrolase; R03049; RPH
EC numbers: 3.1.1.63 (11-cis-retinyl-palmitate hydrolase)
Source identifiers: KEGG R03049, Rhea 19697, ModelSEED rxn02184
MetaNetX MNXR197869
